A KEGG ortholog group

Pathways
Human papillomavirus infection (map05165)

Name of this ortholog: 2'-5'-oligoadenylate synthase-like protein
KEGG ortholog K14608
Symbol: OASL

Genes in model organisms
Homo sapiens (human): OASL
Mus musculus (house mouse): Oasl1, Oasl2
Rattus norvegicus (rat): Oasl, Oasl2

References
Rebouillat D et al. Molecular cloning and characterization of two related and interferon-induced 56-kDa and 30-kDa proteins highly similar to 2'-5' oligoadenylate synthetase. Eur J Biochem 257:319-30 (1998) PMID:9826176
